Compound: trans-3,4-Dihydro-3,4-dihydroxy-7,12-dimethylbenz[a]anthracene
KEGG compound C19490
Also called: trans-DMBA-3,4-dihydrodiol

Properties
- Formula: C20H18O2
- Exact mass: 290.1307
- Mol weight: 290.35

Reactions
- 1a,11b-Dihydro-4,9-dimethylbenz[a]anthra[3,4-b]oxirene + H2O <=> trans-3,4-Dihydro-3,4-dihydroxy-7,12-dimethylbenz[a]anthracene (R09417, EC 3.3.2.9)
- trans-3,4-Dihydro-3,4-dihydroxy-7,12-dimethylbenz[a]anthracene + Oxygen + NADPH + H+ <=> (1aalpha,2beta,3alpha,11calpha)-1a,2,3,11c-Tetrahydro-6,11-dimethylbenzo[6,7]phenanthro[3,4-b]oxirene-2,3-diol + H2O + NADP+ (R09418, EC 1.14.14.1)

Pathways
- Metabolism of xenobiotics by cytochrome P450 (map00980)
- Chemical carcinogenesis - DNA adducts (map05204)

Cross-references
- CAS: 68162-13-0
- PubChem: 124490162
